ACTR3C (Homo sapiens): relations recorded in Comparative Toxicogenomics Database
Gene-to-gene relations here were derived automatically, often by joining two papers through a shared chemical. They need not mean that one gene acts on the other.

ACTR3C has its expression controlled by TGFB1 [PMID 30165855].
ACTR3C is affected by 17beta-estradiol [PMID 30165855]; Aflatoxin B2 alpha [PMID 30157460]; Arsenic Trioxide [PMID 27829220]; aflatoxin B1 [PMID 30157460]; all-trans-retinoic acid [PMID 33167477]; aristolochic acid A [PMID 33212167]; benzo[a]pyrene [PMID 27901495, 30157460]; benzo[e]pyrene [PMID 30157460]; butanal [PMID 26079696]; cadmium dichloride [PMID 26314618]; copper(II) oxide [PMID 25470785]; cyclosporin A [PMID 20106945]; ethylparaben [PMID 37690743]; methapyrilene [PMID 30157460]; paracetamol [PMID 29067470]; tris(2-butoxyethyl) phosphate [PMID 29024780]; valproic acid [PMID 29154799].